L-asparagine biosynthesis in Bacillus cereus (strain B4264)

Class: Amino-acid biosynthesis

Sub-pathway: L-asparagine from L-aspartate (ammonia route)
Step 1 of 1: Aspartate--ammonia ligase, gene asnA (BCB4264_A1819), UniProt B7HIG1, EC 6.3.1.1
  L-aspartate + NH4(+) + ATP = L-asparagine + AMP + diphosphate + H(+) [RHEA:11372]
  Location: Cytoplasm
  Evidence for the pathway: by sequence model
